Pathway: L-valine degradation
Organism: Rattus norvegicus (Rat)

Class: Amino-acid degradation

Member: 3-hydroxyisobutyrate dehydrogenase, mitochondrial, gene Hibadh, UniProt P29266, EC 1.1.1.31
  3-hydroxy-2-methylpropanoate + NAD(+) = 2-methyl-3-oxopropanoate + NADH + H(+) [RHEA:17681]
  Location: Mitochondrion
Member: 3-hydroxyisobutyryl-CoA hydrolase, mitochondrial, gene Hibch, UniProt Q5XIE6, EC 3.1.2.4
  3-hydroxy-2-methylpropanoyl-CoA + H2O = 3-hydroxy-2-methylpropanoate + CoA + H(+) [RHEA:20888] PMID:8188708
  Location: Mitochondrion
